Wnt signaling and pluripotency
Homo sapiens pathway, WikiPathways WP399
Classified as: Wnt signaling pathway; Wnt signaling, canonical pathway; pluripotent stem cell

This pathway was adapted from several resources and is designed to provide a theoretical framework to examine Wnt signaling and interacting components in the context of embryonic stem-cell pluripotency and self-renewal. 
A central organizing theme of this pathway is known drug targets that promote self-renewal or pluripotency (BIO and IQ-1) 
and implicated upstream regulators of the core pluripotency transcriptional components (e.g. Nanog).  It is unclear whether all the depicted components participate in this pathway in human embryonic stem cells. 
Interactions and object/gene groups for the pathway exist for the majority of components.

Proteins on this pathway have targeted assays available via the CPTAC Assay Portal.

How the pathway is wired (the order is not curated; it follows the arrows of the diagram):
1. LRRK2-mut stimulates MAP2K4 (PMID 22539006)
2. MAP2K4 stimulates (MAPK10, MAPK9)
3. (MAPK10, MAPK9) stimulates [Apoptosis]
4. (WNT3A, WNT10B, WNT2B, WNT16, WNT2, WNT9B, WNT5A, WNT1, WNT6, WNT11, WNT3, WNT7A, WNT4, WNT10A, WNT7B, WNT5B) -> (FZD8, FZD10, FZD2, FZD4, FZD9, FZD6, FZD7, FZD3, FZD5, FZD1)
5. (FZD8, FZD10, FZD2, FZD4, FZD9, FZD6, FZD7, FZD3, FZD5, FZD1) -> PRKCI:PRKCA:PRKCQ:PRKCB1:PRKD1:PRKCZ:Prkcc (PRKCG):PRKCE:PRKCH:PRKCD complex (dashed line)
6. (FZD8, FZD10, FZD2, FZD4, FZD9, FZD6, FZD7, FZD3, FZD5, FZD1) -> (DVL2, DVL1, DVL3) (dashed line)
7. (DVL2, DVL1, DVL3) -> Cytoskeleton (dashed line)
8. (DVL2, DVL1, DVL3) stimulates RACGAP1:RHOA complex
9. (DVL2, DVL1, DVL3) -> (PPP2R5E, PPP2R5C) (dashed line)
10. (DVL2, DVL1, DVL3) -> FRAT1 (dashed line)
11. (DVL2, DVL1, DVL3) -| (AXIN2, AXIN1)
12. RACGAP1:RHOA complex stimulates (MAPK10, MAPK9)
13. (PPP2R5E, PPP2R5C) -| (AXIN2, AXIN1)
14. (AXIN2, AXIN1) <-> APC:GSK3B complex (inhibited by FRAT1)
15. (LRP6, LDLR, LRP5) -> (DVL2, DVL1, DVL3) (dashed line)
16. BIO -| APC:GSK3B complex
17. CSNK1E -> (AXIN2, AXIN1) (dashed line)
18. MAP3K7 -> NLK {P}
19. NLK {P} -| TCF7:TCF7L2:LEF1:TCF7L1 complex
20. TCF7:TCF7L2:LEF1:TCF7L1 complex -| NANOG (this step inhibits ESRRB)
21. FBXW2:PAFAH1B1 complex -> CTNNB1 {P}
22. CTNNB1 {P} -> CTNNB1 {Ub}
23. CTNNB1 {Ub} -> [26S proteasome degradation]
24. CTNNB1 -> CTNNB1 {P} (with APC:GSK3B complex)
25. CTNNB1 -> TCF7:TCF7L2:LEF1:TCF7L1 complex
26. (CTBP1, Groucho, CTBP2) -| TCF7:TCF7L2:LEF1:TCF7L1 complex
27. TP53 -| NANOG
28. FOXD3 -> NANOG
29. CTNND1 -| ZBTB33
30. ZBTB33 -| MMP7:JUN:PLAU:PPARD:MYC:CCND1:FOSL1:CCND3:CD44:CCND2 complex
31. ZBTB33 -> WNT11
32. MMP7:JUN:PLAU:PPARD:MYC:CCND1:FOSL1:CCND3:CD44:CCND2 complex -> Differentiation
33. ESRRB -> POU5F1 (PMID 18957414)
34. SOX2:POU5F1 complex is linked to NANOG
35. SOX2:POU5F1 complex -> NANOG
36. SOX2:POU5F1 complex -> Pluripotency
37. CBP (CREBBP) is linked to TCF7:TCF7L2:LEF1:TCF7L1 complex
38. CBP (CREBBP) -> SOX2
39. P300 (EP300) is linked to TCF7:TCF7L2:LEF1:TCF7L1 complex (also taking part, side not shown in the drawing: NFYA)
40. P300 (EP300) -> MMP7:JUN:PLAU:PPARD:MYC:CCND1:FOSL1:CCND3:CD44:CCND2 complex
41. IQ-1 -| PPP2R3A
42. beta-catenin; Tcf/Lef-1 (P300 (EP300)) -> Tcf/Lef-1; beta-catenin (CBP (CREBBP))
43. Tcf/Lef-1; beta-catenin (CBP (CREBBP)) -> beta-catenin; Tcf/Lef-1 (P300 (EP300))

Also drawn, without a connecting line: (NKD1, NKD2)

Members (101): FZD8, APC, CTBP1, MMP7, DVL2, CTNNB1, WNT3A, JUN, FZD10, NFYA, PRKCI, ESRRB, WNT10B, PLAU, WNT2B, CREBBP, PPP2CA, PPP2CB, TCF7, TCF7L2, PRKCA, LEF1, SOX2, ZBTB33, RACGAP1, MAPK10, FZD2, WNT16, WNT2, WNT9B, WNT5A, PPP2R1A, TCF7L1, PPARD, EP300, PRKCQ, FBXW2, NLK, PPM1J, WNT1, PRKCB, PRKD1, FOXD3, MYC, WNT6, DVL1, PAFAH1B1, MAP2K4, WNT11, TP53, CCND1, WNT3, PPP2R2B, MAPK9, PPP2R3B, POU5F1, WNT7A, CTBP2, PPP2R1B, PPP2R5E, PRKCZ, LRP6, FZD4, DVL3, PRKCG, FOSL1, AXIN2, FZD9, RHOA, FZD6, NKD1, FZD7, NKD2, FRAT1, AXIN1, NANOG, PPP2R5C, GSK3B, WNT4, PPP2R2A, CSNK1E, PPP2R2C, FZD3, CTNND1, WNT10A, LDLR, MAP3K7, PRKCE, FZD5, CCND3, PPP2R3A, PRKCH, CD44, WNT7B, WNT5B, FZD1, PRKCD, PTPA, LRP5, CCND2, LRRK2

Compounds: IQ-1, BIO

Linked pathways: 26S proteasome degradation; Apoptosis
Diagram labels: Protein kinase C; Wnt receptors; Frizzled ligands; Recruitment to unknown ubiquitin conjugating enzyme; Stabilized beta-catenin; Phosphorylated beta-catenin; Ubiquitin Tagged beta-catenin; Nucleus; PP2A
Notes on components:
- WNT11: Non-canonical Wnt signaling enhances differentiation of human circulating progenitor cells to cardiomyogenic cells. PMID: 15701629
Literature for components:
- IQ-1: PMID 17372190
- BIO: PMID 16881513
References:
- Sato N et al. (2006) Manipulation of self-renewal in human embryonic stem cells through a novel pharmacological GSK-3 inhibitor. Methods Mol Biol. PMID 16881513
- Miyabayashi T et al. (2007) Wnt/beta-catenin/CBP signaling maintains long-term murine embryonic stem cell pluripotency. Proc Natl Acad Sci U S A. PMID 17372190
- Chen CY et al. (2012) (G2019S) LRRK2 activates MKK4-JNK pathway and causes degeneration of SN dopaminergic neurons in a transgenic mouse model of PD. Cell Death Differ. PMID 22539006
- Zhang X et al. . PMID 18957414
- Kegg version of this pathway http://www.genome.jp/kegg/pathway/hsa/hsa04310.html. KEGG Pathway hsa04310
- Yi F et al. (2008) Tcf3 functions as a steady-state limiter of transcriptional programs of mouse embryonic stem cell self-renewal. Stem Cells. PMID 18483421